PTPN23 (Homo sapiens): relations recorded in HumanCyc
These relations were computed from reaction records, so a cited paper may support only one of the underlying steps.

PTPN23 catalyses a step that precedes the step catalysed by SELENOO [PMID 30270044]; TPST1 [PMID 9501187]; TPST2.